L-cysteine biosynthesis
Source: HumanCyc, through Pathway Commons. Organism: Homo sapiens.
Genes (8): AHCY, AHCYL1, AHCYL2, CBS, CTH, MAT1A, MAT2A, MAT2B
Small molecules (10): 2-oxobutanoate; L-cystathionine dizwitterion; L-cysteine zwitterion; L-homocysteine zwitterion; L-methionine zwitterion; L-serine zwitterion; S-adenosyl-L-homocysteine zwitterion; S-adenosyl-L-methionine zwitterion; adenosine; ammonium
The pairs below are inferred automatically from reactions and complexes. Any citations are for those, not for the pair itself.

Binary relations derived from the pathway's reactions:
- S-adenosyl-L-methionine zwitterion affects CBS [PMID 681363, 1164439, 19531479].
- AHCY catalyses a step that precedes the step catalysed by CBS [PMID 681363, 1711890, 6456763, 7305945, 9586999, 10052942 and 4 more]; CTH [PMID 9586999, 10212249, 12590576, 18769049, 19261609, 23600844].
- Each of AHCYL1, AHCYL2 catalyses a step that precedes the step catalysed by CBS [PMID 681363, 19531479]; CTH [PMID 19261609, 23600844].
- CBS catalyses a step that precedes the step catalysed by CTH [PMID 681363, 6456763, 10052942, 10212249, 11524006, 19261609 and 1 more].
- CTH catalyses a step that precedes the step catalysed by CBS [PMID 6456763, 10052942, 10212249, 11524006, 18029544, 19261609 and 2 more].
- L-serine zwitterion is consumed under control of CBS [PMID 681363, 6456763, 10052942, 11524006, 19531479].
- L-methionine zwitterion is consumed under control of MAT1A [PMID 8770875, 9175157, 9482646, 10514445, 10644686, 12163696]; MAT2A, MAT2B [PMID 9175157, 10514445, 10644686, 12163696].
- S-adenosyl-L-homocysteine zwitterion is consumed under control of AHCYL1, AHCYL2; AHCY [PMID 9586999, 12590576, 15024124, 18769049].
- L-cystathionine dizwitterion is consumed under control of CTH [PMID 10212249].
- L-homocysteine zwitterion is consumed under control of CBS [PMID 681363, 19531479].
- Each of L-serine zwitterion, L-homocysteine zwitterion is used to produce L-cystathionine dizwitterion.
- L-methionine zwitterion is used to produce S-adenosyl-L-methionine zwitterion [PMID 9175157, 10514445, 10644686, 12163696].
- S-adenosyl-L-homocysteine zwitterion is used to produce adenosine [PMID 9586999, 12590576]; L-homocysteine zwitterion, S-adenosyl-L-methionine zwitterion.
- L-cystathionine dizwitterion is used to produce 2-oxobutanoate, L-cysteine zwitterion, ammonium.
- S-adenosyl-L-methionine zwitterion is used to produce S-adenosyl-L-homocysteine zwitterion [PMID 14705, 657528, 1508200, 1556110, 2585022, 2758725 and 350 more].
- AHCY controls production of adenosine [PMID 1711890, 2596825, 7305945, 9586999, 12590576, 18769049]; L-homocysteine zwitterion [PMID 18769049].
- Each of AHCYL1, AHCYL2 controls production of L-homocysteine zwitterion, adenosine.
- CBS controls production of L-cystathionine dizwitterion [PMID 681363, 19531479].
- CTH controls production of 2-oxobutanoate, ammonium [PMID 6461656, 10212249, 10727430, 15189131, 19261609, 23600844]; L-cysteine zwitterion [PMID 10212249, 19261609].
- Each of MAT1A, MAT2A, MAT2B controls production of S-adenosyl-L-methionine zwitterion [PMID 9175157, 10514445, 10644686, 12163696].
- L-serine zwitterion reacts with L-homocysteine zwitterion.
- Found in complexes with one another: MAT2A, MAT2B [PMID 14681455, 25075345].